2-[(3Z)-indol-3-ylidene]acetate (cpd47735) in ModelSEED biochemistry

formula C10H6NO2, charge -1, mass 172.163; SMILES O=C([O-])/C=C1\C=Nc2ccccc21; InChIKey ZNWKELRZJMEGNL-FNORWQNLSA-M

MetaCyc CPD-23655

Formed in:
- O2 + Indoleacetate => H2O2 + 2-[(3Z)-indol-3-ylidene]acetate (rxn57350)
Consumed in:
- H2O + 2-[(3Z)-indol-3-ylidene]acetate => indole-3-glycolate (rxn59106)